# The Thiazole-based DNA Binding Peptide mimic (TDBP2) Family (TC 1.D.316)

Transporter Classification Database family. Class 1: Channels/Pores; subclass 1.D: Non-Ribosomally Synthesized Channels.

The Thiazole-based DNA Binding Peptide mimic (TDBP2) Family DNA binding transcription factors possess the ability to interact with lipid membranes to construct ion-permeable pathways. Paul et al. 2024 presented a thiazole-based DNA binding peptide mimic, TDBP2, which forms transmembrane ion channels, impacting cellular ion concentrations and consequently stabilizing G-quadruplex DNA structures. TDBP2 self-assembles into nanostructures, e.g., vesicles and nanofibers and facilitates the transportation of Na+ and K+ across lipid membranes with high conductance (~0.6 nS). Moreover, TDBP2 exhibits increased fluorescence when incorporated into the membrane or in cellular nuclei. Monomeric TDBP2 can enter the lipid membrane and localize to the nuclei of cancer cells. The coordinated process of time-dependent membrane or nuclear localization of TDBP2, combined with elevated intracellular cation levels and direct G-quadruplex (G4) interaction, synergistically promotes formation and stability of G4 structures, triggering cancer cell death (Paul et al. 2024).